A KEGG ortholog group

## Pathways
Lipoarabinomannan (LAM) biosynthesis (map00571)
Arabinogalactan biosynthesis - Mycobacterium (map00572)
Metabolic pathways (map01100)

## Functional classification
KEGG Orthology (KO) > Brite Hierarchies > Protein families: metabolism > Glycosyltransferases
Glycosyltransferases > Polysaccharide > Bacterial polysaccharide (excluding LPS)

The ortholog described above: arabinofuranosyltransferase
KEGG ortholog K13687
Symbol: aftB
EC: 2.4.2.-

## Genes in model organisms
Mycobacterium tuberculosis H37Rv: aftB

## Cross-references
CAZy: GT89

## References
Seidel M et al. Identification of a novel arabinofuranosyltransferase AftB involved in a terminal step of cell wall arabinan biosynthesis in Corynebacterianeae, such as Corynebacterium glutamicum and Mycobacterium tuberculosis. J Biol Chem 282:14729-40 (2007) doi:10.1074/jbc.M700271200
